L-lysine biosynthesis II

Source: MetaCyc pathway diagram

Identifier: PWY-2941

Processes:
1. asp + ATP => ADP + L-aspartyl-4-phosphate
   catalysed by: ThrA (needs or is activated by L-homoserine) (inhibited by thr, lys); YclM (needs or is activated by thr) (inhibited by lys); aspartokinase (aspartokinase α subunit, aspartokinase β subunit); LysC; MetL; aspartate kinase II (aspartate kinase II β subunit, aspartate kinase II α subunit) (needs or is activated by K+, ammonium) (inhibited by lys); AT3G02020; aspartate kinase (needs or is activated by Mg2+) (inhibited by thr); LysC (inhibited by S-(2-aminoethyl)-L-cysteine, lys, leu)
2. NADPH + H+ + L-aspartyl-4-phosphate <=> phosphate + NADP+ + L-aspartate-semialdehyde
   catalysed by: Asd (inhibited by p-hydroxymercuribenzoate, 5,5'-dithio-bis-2-nitrobenzoate, glutathione, K+, tris, L-2-amino-4-oxo-5-chloropentanoate, iodoacetate, borate, N-ethylmaleimide, Na+, ammonium, L-cystine); Asd; aspartate semialdehyde dehydrogenase; Asd (inhibited by formaldehyde)
3. pyruvate + L-aspartate-semialdehyde => H+ + (2S,4S)-4-hydroxy-2,3,4,5-tetrahydrodipicolinate + H2O
   catalysed by: 4-hydroxy-tetrahydrodipicolinate synthase [plastid] (inhibited by lys [plastid]); DapA; DapA (inhibited by succinate semialdehyde, 3-bromopyruvate, S-(2-aminoethyl)-L-cysteine, lys, 2-oxopimelate, hydroxypyruvate, dipicolinate)
4. H+ + NAD(P)H + (2S,4S)-4-hydroxy-2,3,4,5-tetrahydrodipicolinate => H2O + NAD(P)+ + (S)-2,3,4,5-tetrahydrodipicolinate
   catalysed by: 4-hydroxy-tetrahydrodipicolinate reductase (inhibited by dipicolinate, NADP+); DapB (needs or is activated by FMN) (inhibited by Cd2+, o-phenanthroline, dipicolinate, Cu2+, Fe3+); DapB
5. acetyl-CoA + (S)-2,3,4,5-tetrahydrodipicolinate + H2O => L-2-acetamido-6-oxoheptanedioate + coenzyme A
   catalysed by: YkuQ
6. L-2-acetamido-6-oxoheptanedioate + glu => N-acetyl-L,L-2,6-diaminopimelate + 2-oxoglutarate
   catalysed by: PatA
7. H2O + N-acetyl-L,L-2,6-diaminopimelate => L,L-diaminopimelate + acetate
   catalysed by: YkuR
8. L,L-diaminopimelate <=> meso-diaminopimelate
   catalysed by: DapF; diaminopimelate epimerase (needs or is activated by 2,3-dimercaptopropan-1-ol); DapF (inhibited by (2S,3R,6S)-3-fluoro-2,6-diaminopimelate, a lanthionine isomer, 4-methylene diaminopimelate, N-amino DAP, (2R,3S,6S)-3-fluoro-2,6-diaminopimelate, (2R,3S,6S)-2,6-diamino-3-hydroxy-diaminopimelate, (2S,3R,6S)-2,6-diamino-3-hydroxydiaminopimelate, 3-chlorodiaminopimelate, N-hydroxy DAP, (2R,3R,6S)-3-fluoro-2,6-diaminopimelate, 2-(4-amino-4-carboxybutyl)aziridine-2-carboxylate, (2S,3S,6S)-3-fluoro-2,6-diaminopimelate); diaminopimelate epimerase
9. H+ + meso-diaminopimelate => CO2 + lys
   catalysed by: diaminopimelate decarboxylase; LysA (needs or is activated by PLP, 2,3-dimercaptopropan-1-ol) (inhibited by 1,2-diaminopropanoate, alpha-aminopimelate, L-cystine, glu, penicillamine, lys); LysA (needs or is activated by PLP) (inhibited by lys)
